# The MICOS Complex Component, Mic60 (Mic60) Family (TC 9.B.216)

Transporter Classification Database family. Class 9: Incompletely Characterized Transport Systems; subclass 9.B: Putative transport proteins.

Mic60 is a component of the MICOS complex, a large protein complex of the mitochondrial inner membrane that plays crucial roles in the maintenance of cristae junctions, inner membrane architecture, and formation of contact sites to the outer membrane. Mic60 promotes protein import via the mitochondrial intermembrane space assembly (MIA) pathway (Rabl et al. 2009; von der Malsburg et al. 2011; Hoppins et al. 2011). The MICOS complex may mediate the extensive exchange of phospholipids with other cellular organelles such as the endoplasmic reticulum (ER) and vacuolar membranes in yeast. These transfers of phospholipids are thought to occur by a non-vesicular pathway at contact sites between two closely apposed membranes (Michaud et al. 2016). Plastids are able to transfer lipids to mitochondria during phosphate starvation. In Arabidopsis thaliana, a large lipid-enriched complex is called the mitochondrial transmembrane lipoprotein (MTL) complex. The MTL complex contains proteins located in the two mitochondrial membranes, conserved in all eukaryotic cells, such as the TOM complex and AtMic60. Michaud et al. 2016 demonstrated that AtMic60 contributes to the export of phosphatidylethanolamine from mitochondria and the import of galactoglycerolipids from plastids during phosphate starvation. Furthermore, AtMic60 promotes lipid desorption from membranes, likely as an initial step for lipid transfer, and binds to Tom40, suggesting that AtMic60 could regulate the tethering between the inner and outer membranes of mitochondria.